MalR regulon
Streptococcus pneumoniae TIGR4, RegPrecise 3

Biological process: Maltose utilization; Maltodextrin utilization
Effector: Maltose
Regulator family: LacI
Regulator locus tag: SP_2112
Regulog: MalR - Streptococcaceae
Regulator type: Transcription factor
Regulation mode: repressor
Size: 9 genes in 6 operons
Method: comparative genomics reconstruction; positions are relative to the first gene's start codon

Regulated operons:
- dexB. Site: TTAAGCAAACGCTTGCACAA at -75 (score 5.8). Genes: dexB (SP_0342): Glucan 1,6-alpha-glucosidase (EC 3.2.1.70).
- amyA2. Site: TTACGCAAACGTTTGCGCTA at -74 (score 6.2). Genes: amyA2 (SP_1382): Cytoplasmic alpha-amylase (EC 3.2.1.1).
- pulA. Site: CAAAGAAAACGCTTGCATAT at -72 (score 5.2). Genes: pulA (SP_0268): Pullulanase (EC 3.2.1.41).
- malX-malC-malD. Site: AAAGGAAAACGTTTGCGTTT at -61 (score 5.5). Genes: malX (SP_2108): Maltose/maltodextrin ABC transporter, substrate-binding protein; malC (SP_2109): Maltose/maltodextrin ABC transporter, permease protein 1; malD (SP_2110): Maltose/maltodextrin ABC transporter, permease protein 2.
- malM-malP. Site: TAACGCAAACGTTTGCGTCT at -65 (score 5.9). Genes: malM (SP_2107): 4-alpha-glucanotransferase (amylomaltase) (EC 2.4.1.25); malP (SP_2106): Maltodextrin phosphorylase (EC 2.4.1.1).
- ptsG. Site: AAGTGCAAACGTTTTCGTAA at -54 (score 5.9). Genes: ptsG (SP_0758): PTS system glucose-specific EIICBA component (EC 2.7.1.69).
